Category: Mast cells
Organism: Homo sapiens
Source: PanglaoDB, cell type

Members (155):
- A3FIN4, A4GALT, ACER3, ACHE, ADAMTS9, ADORA3, ARMCX3, ATL2, BBS10, BMPR2, BTK, C2, CCDC141, CCL2, CCL7, CCR3, CCR5, CD274, CD55, CDC42BPA, CDH9, CFD, CFP, CHST1, CMA1, COBL, COPZ2, CPA1, CPA3, CREB3L1, CRH, CSF2RB, CSRNP1, CTSG, CXCR2, CXCR4, CYP11A1, DAPP1, DCLK3, DDC, DGKI, DNM3, DUSP1, DYNC2I1, EDNRA, ENAH, ENO2, ENPP3, ESYT3, EXT1
- FCER1A, FCER2, GASK1B, GNAI1, GNAZ, GP1BA, GPM6A, GPR34, GRIK2, HDC, HNMT, HPGDS, HS2ST1, HS3ST1, HS3ST3A1, HS6ST2, HSD11B1, HSPA13, IDS, IL17A, IL1RL1, IL2RA, IL4, KCNE3, KDELR3, KIT, KRT4, LIMA1, LRATD1, LRRC66, LSAMP, LTC4S, MAOB, MCEMP1, MEIS2, MFGE8, MGST2, MILR1, MITF, MLPH, MRGPRX1, MRGPRX2, MS4A2, MT2A, NCEH1, NDST2, NEO1, NIBAN2, O35164, OAF
- OPTN, OSBPL8, P15119, P21812, P26954, PAPSS2, PCBD1, PCDH7, PCP4L1, PDE1C, PLAU, PLEK, Q3KNA1, Q3UG61, Q5UKY4, Q6KAS7, Q91WW2, Q9D154, Q9D6N1, RAB27B, RAPGEF2, RBFOX1, RGS1, RGS13, RIOK2, RNF128, RNF180, ROR1, SGCE, SLA, SLC29A1, SLC31A2, SLC45A3, SLC4A4, SLC6A4, SLC7A5, SMARCA1, SMPX, SOCS1, SOCS2, SPRED1, ST6GALNAC3, STARD13, STK32B, TCF7L1, TIAM2, TPH1, TPSAB1, TPSB2, TPSG1
- TRANK1, UNC13B, VWA5A, ZDHHC13, ZFP91